MNXR114586: 5'''-epi-lividomycin-B 5'''-epimerase

Reaction: 5'''-epi-Lividomycin B (MNXM164324) = lividomycin B (MNXM60278)
Mass and charge balanced.
EC numbers: 5.1.3.-

The same reaction in each source database:
- KEGG R11288 (5'''-epi-lividomycin-B 5'''-epimerase): 5'''-epi-Lividomycin B <=> Lividomycin B
